Nucleoside-Triphosphates (cpd27687) in ModelSEED biochemistry

formula C5H8O12P3R2, charge -3; SMILES *[C@@H]1[C@H](O)[C@@H](COP(=O)([O-])OP(=O)([O-])OP(=O)([O-])O)O[C@H]1*

Synonyms: a nucleoside 5'-triphosphate; a nucleoside triphosphate

MetaCyc Nucleoside-Triphosphates

Formed in:
- H2O <=> Nucleoside-Triphosphates (rxn41400, EC 3.1.13.2)
- ATP + Nucleoside-Diphosphates <=> ADP + Nucleoside-Triphosphates (rxn48168)
Consumed in:
- AMP + Nucleoside-Triphosphates <=> ADP + Nucleoside-Diphosphates (rxn17701, EC 2.7.4.10)
- Alpha-D-aldose-1-phosphates + Nucleoside-Triphosphates <=> PPi + NDP-hexose (rxn17706, EC 2.7.7.28)
- Gentamycins + Nucleoside-Triphosphates <=> PPi + H+ + 2-NUCLEOTIDYLGENTAMICIN (rxn17710, EC 2.7.7.46)
- H2O + Nucleoside-Triphosphates <=> PPi + 2 H+ + Nucleoside-Monophosphates (rxn18183, EC 3.6.1.19)
- Deoxycytidine + Nucleoside-Triphosphates <=> H+ + dCMP + Nucleoside-Diphosphates (rxn19454, EC 2.7.1.74)
- Nucleoside-Triphosphates <=> PPi (rxn19633, EC 2.7.7.48, 2.7.7.6)
- H2O + Nucleoside-Triphosphates <=> Phosphate + H+ + Nucleoside-Diphosphates (rxn20465, EC 3.6.1.15)
- Glucose-1-phosphate + Nucleoside-Triphosphates <=> PPi + NDP-alpha-D-glucoses (rxn22294, EC 2.7.7.-)
- phytolmonophosphate + Nucleoside-Triphosphates <=> Phytyl diphosphate + Nucleoside-Diphosphates (rxn24429, EC 2.7.4.-)
- 2 H2O + Nucleoside-Triphosphates <=> 2 Phosphate + 3 H+ + Nucleoside-Monophosphates (rxn46388)
- Hexose 1-phosphate + Nucleoside-Triphosphates <=> PPi + NDP-hexose (rxn60033)
- Nucleoside-Triphosphates + RNA-Holder <=> PPi + RNA-Holder (rxn60853)